Organism: Escherichia coli (strain SE11)

Sub-pathway: (R)-lactate from methylglyoxal
Step 2 of 2: Hydroxyacylglutathione hydrolase, gene gloB (ECSE_0208), UniProt B6HZS5, EC 3.1.2.6
  an S-(2-hydroxyacyl)glutathione + H2O = a 2-hydroxy carboxylate + glutathione + H(+) [RHEA:21864]
  Cofactors: Zn(2+)
  Evidence for the pathway: by sequence model

Pathway: methylglyoxal degradation (secondary metabolite metabolism) in Escherichia coli (strain SE11).
